Relations of Homo sapiens RPL11 in Comparative Toxicogenomics Database, through Pathway Commons
Gene-to-gene relations here were derived automatically, often by joining two papers through a shared chemical. They need not mean that one gene acts on the other.

RPL11 has its expression controlled by FGF2 [PMID 37664457].
RPL11 has its state changed by AQP7 [PMID 11972053, 32406909]; AQP9 [PMID 11972053, 19341753, 32406909]; AS3MT [PMID 28537708, 32406909]; CTSL [PMID 23968587, 32406909]; GSTO1 [PMID 16930657, 32406909]; PNP [PMID 12928150, 19248796, 32406909]; SLCO1B1 [PMID 16479312, 32406909].
RPL11 is affected by 17beta-hydroxy-17-methylestra-4,9,11-trien-3-one [PMID 17010196]; 2,4,6-tribromophenol [PMID 31675489]; 3,3',5,5'-tetrabromobisphenol A [PMID 31675489]; 3-methylcholanthrene [PMID 20348232]; 4,4'-sulfonyldiphenol [PMID 34186270]; Bisphenol B [PMID 34186270]; CD437 [PMID 12958071]; CGP 52608 [PMID 28238834]; FR900359 [PMID 37730182]; acrolein [PMID 32699268]; alpha-pinene [PMID 32699268]; antimycin A [PMID 33512557]; arsenite(3-) [PMID 32406909]; azoxystrobin [PMID 33512557]; bisphenol A [PMID 31601247, 34186270, 37567409]; bisphenol F [PMID 34186270]; chloropicrin [PMID 26352163]; clozapine [PMID 34122009]; deguelin [PMID 33512557]; dicrotophos [PMID 28302478]; fenpyroximate [PMID 33512557]; ivermectin [PMID 32959892]; ozone [PMID 32699268, 35430440]; picoxystrobin [PMID 33512557]; pyrimidifen [PMID 33512557].
RPL11 is affected by ribonucleotide; rotenone [PMID 33512557]; sodium arsenite [PMID 30528433]; sunitinib [PMID 31533062]; volatile organic compound [PMID 32699268]; zinc dichloride [PMID 18947441].
RPL11 is in a complex with AHR; G3BP1; MDM2; RORA.